NAD(+) biosynthesis in Ehrlichia canis (strain Jake)

Class: Cofactor biosynthesis

Sub-pathway: quinolinate from iminoaspartate
Step 1 of 1: Quinolinate synthase, gene nadA (Ecaj_0015), UniProt Q3YT89, EC 2.5.1.72
  iminosuccinate + dihydroxyacetone phosphate => quinolinate + phosphate + 2 H2O + H(+) [RHEA:25888]
  Cofactors: [4Fe-4S] cluster
  Location: Cytoplasm
  Evidence for the pathway: by sequence model
